Organisms with evidence: Dickeya dadantii 3937, Erwinia chrysanthemi EC16, Escherichia coli K-12 substr. MG1655, Pectobacterium carotovorum, Pseudomonas sp., Streptococcus agalactiae NEM316
Source: MetaCyc

Reaction steps:
1. 4-deoxy-L-threo-hex-4-enopyranuronate <=> 5-dehydro-4-deoxy-D-glucuronate (EC 4.2.99.25; spontaneous)
2. 5-dehydro-4-deoxy-D-glucuronate <=> 3-deoxy-D-glycero-2,5-hexodiulosonate (EC 5.3.1.17)
   enzyme: 4-deoxy-L-threo-5-hexosulose-uronate ketol-isomerase [Dickeya dadantii], encoded by kduI (Dda3937_03727)
   enzyme: 5-dehydro-4-deoxy-D-glucuronate isomerase [Streptococcus agalactiae NEM316], encoded by dhuI (Q8E369)
   enzyme: 5-dehydro-4-deoxy-D-glucuronate isomerase [Escherichia coli], encoded by kduI (b2843); located in cytosol
   enzyme: 5-dehydro-4-deoxy-D-glucuronate isomerase, gene not recorded
3. 3-deoxy-D-glycero-2,5-hexodiulosonate + NADH + H+ <=> 2-dehydro-3-deoxy-D-gluconate + NAD+ (EC 1.1.1.127)
   enzyme: 2-keto-3-deoxy-D-gluconate dehydrogenase [Escherichia coli], encoded by kduD (b2842); located in cytosol
   enzyme: 2,5-didehydro-3-deoxy-L-galactonate 5-reductase [Paraglaciecola sp. T6c], encoded by Patl_2552
   enzyme: 2-dehydro-3-deoxy-D-gluconate 5-dehydrogenase [Dickeya dadantii], encoded by kduD (Dda3937_04595); activated by Ca2+; inhibited by p-chloromercuribenzoate, Ag+, NADH
   enzyme: 2-dehydro-3-deoxy-D-gluconate 5-dehydrogenase [Streptococcus agalactiae NEM316], encoded by dhuD (Q8E370)
4. 2-dehydro-3-deoxy-D-gluconate + ATP => H+ + 2-dehydro-3-deoxy-D-gluconate 6-phosphate + ADP (EC 2.7.1.178, 2.7.1.45)
   enzyme: 2-dehydro-3-deoxygluconokinase [Sulfolobus solfataricus], encoded by kdgK (SSO3195); cofactors: Mg2+
   enzyme: 2-dehydro-3-deoxygluconate kinase [Paraglaciecola sp. T6c], encoded by kdgK (Patl_1969)
   enzyme: 2-dehydro-3-deoxy-D-gluconate kinase [Dickeya dadantii], encoded by kdgK (Dda3937_02001)
   enzyme: 2-keto-3-deoxy-gluconate kinase, gene not recorded
   enzyme: 2-keto-3-deoxygluconate kinase [Thermotoga maritima], encoded by kdgK (Q9WXS2)
   enzyme: 2-dehydro-3-deoxygluconokinase [Escherichia coli], encoded by kdgK (b3526); cofactors: Mn2+; located in cytosol
   enzyme: 2-dehydro-3-deoxygluconokinase [Thermoproteus tenax], encoded by kdgK
5. 2-dehydro-3-deoxy-D-gluconate 6-phosphate => D-glyceraldehyde 3-phosphate + pyruvate (EC 4.1.2.55, 4.1.2.14)
   enzyme: 2-keto-3-deoxygluconate 6-phosphate aldolase [Escherichia coli], encoded by eda (b1850); inhibited by D-glyceraldehyde 3-phosphate (competitive), D-gluconate 6-phosphate (competitive); located in cytosol
   enzyme: 2-dehydro-3-deoxy-D-gluconate-6-phosphate aldolase [Dickeya dadantii], encoded by kdgA (Dda3937_03573)
   enzyme: 2-dehydro-3-deoxy-phosphogluconate aldolase [Salmonella enterica subsp. enterica serovar Typhimurium str. 14028S], encoded by dgaF (STM14_4543)
   enzyme: 2-dehydro-3-deoxy-phosphogluconate aldolase [Thermotoga maritima], encoded by TM0066 (Q9WXS1)
   enzyme: 2-dehydro-3-deoxy-phosphogluconate aldolase [Paraglaciecola sp. T6c], encoded by eda (Patl_0974)
   enzyme: 2-dehydro-3-deoxy-D-gluconate-6-phosphate D-glyceraldehyde-3-phosphate-lyase (pyruvate-forming), gene not recorded (protein 2-keto-3-deoxy-(6-phospho)-gluconate aldolase subunit)
   enzyme: 2-dehydro-3-deoxy-phosphogluconate aldolase [Thermoproteus tenax], encoded by kdgA

Genes (10): kduI, dhuI, kduD, Patl_2552, dhuD, kdgK, eda, kdgA, dgaF, TM0066

This is the pathway 4-deoxy-L-threo-hex-4-enopyranuronate degradation

Identifier: PWY-6507
Synonyms: 4-deoxy-L-threo-hex-4-enopyranuronate degradation,5-dehydro-4-deoxy-D-glucuronate degradation
Pathway class: Sugar Derivative Degradation
Part of: superpathway of microbial D-galacturonate and D-glucuronate degradation
Expected taxonomic range: Bacteria
Key reactions: 5-dehydro-4-deoxy-D-glucuronate isomerase; 2-dehydro-3-deoxy-D-gluconate 5-dehydrogenase
References: PMID 18535148, 11773048, 19616198, 1766386, 9260563, 11489926, 17408700, 5484472, 8145647, 8905080, 354500, 19618506, 25605731, 15047699, 1874406, 13986017, 1840643, 19159926, 15528647, 9151776

Summary:
General Background

Many organisms produce large complex polymers that contain uronic acids. A few examples include pectin, an important component of plant cell walls that contains D-galacturonate, and glycosaminoglycans produced by animals, which include heparin, heparan sulfate, hyaluronan, chondroitin sulfate etc.

The bacterial degradation pathways for these polymers usually invovle an intial attack on the polymer that breaks it into short oligosaccharides. Two main types of enzymes that perform this task are the hydrolases and the endolyases. While hydrolases produce oligosaccharides that contain sugar residues similar to those in the polymer, lyases produce oligosaccharides that have a 4-5 unsaturated uronic acid at their non-reducing end. This is typically followed by the action of exolyases or hydrolases that cleave the oligosaccharides, resulting in the production of unstable unsaturated mono uronic acid monomers. Two forms of unsaturated uronic acids are formed, depending on the stereochemistry of the original acid - 4-deoxy-L-erythro-hex-4-enopyranuronate and 4-deoxy-L-threo-hex-4-enopyranuronate. The degradation of many polymers, including gellan, rhamnogalacturan, pectin, heparin, heparan sulfate, dermatan sulfate, hyaluronan and chondroitin results in formation the latter. 4-deoxy-L-threo-hex-4-enopyranuronate is unstable and the ring opens spontaneously, forming the keto acid 5-dehydro-4-deoxy-D-glucuronate. This pathway describes the degradation of that intermediate to metabolites of central metabolism.

About This Pathway

The pathway, which was first studied in detail in the pectin degrader Dickeya chrysanthemi, begins with the isomerization of 5-dehydro-4-deoxy-D-glucuronate (DKI) to 3-deoxy-D-glycero-2,5-hexodiulosonate (DKII). The kduI gene encoding the isomerase has been identified in this organism [PMID 1766386], but the enzyme has not been characterized. Earlier work characterized this enzyme in a pseudomonad [PMID 13986017]. 3-deoxy-D-glycero-2,5-hexodiulosonate is reduced to the common metabolite 2-dehydro-3-deoxy-D-gluconate, a compound that is also an intermediate in D-galacturonate degradation I. 2-dehydro-3-deoxy-D-gluconate is phosphorylated and then cleaved by an aldolase encoded by the kdgA gene, producing the central metabolites D-glyceraldehyde 3-phosphate and pyruvate.

The same pathway has also been characterized from the heparin/hyaluronan-degradating bacterium Streptococcus agalactiae NEM316 [PMID 25605731]. Two of the enzymes ( EC 5.3.1.17, 5-dehydro-4-deoxy-D-glucuronate isomerase and EC 1.1.1.127, 2-dehydro-3-deoxy-D-gluconate 5-dehydrogenase) have been characterized in detail from this organism. While their actions are identical to those of the Dickeya chrysanthemi enzymes, they share very little sequence similarity and possess different structures, suggesting parallel evolution. The kduI and kduD genes are found in enterococci and clostridia, while the dhuI and dhuD genes are much less common and found primarily in streptococci [PMID 25605731].

In Escherichia coli the aldolase encoded by gene eda is involved in the Entner-Doudoroff pathway I. However, in Dickeya chrysanthemi this enzyme does not appear to be involved in D-gluconate catabolism and no product of the edd gene that encodes the phosphogluconate dehydratase could be detected in various species of Erwinia. These observations question the existence of the Entner-Doudoroff pathway in these organisms ( [PMID 8145647, 8905080].

Most of the enzymes in this pathway are controlled by kdgR a transcriptional regulator that is induced by 2-dehydro-3-deoxy-D-gluconate [PMID 1840643, 1874406]. A comparative genomics analysis of the kdgR regulon in eight enterobacteria including Dickeya dadantii 3937 and Pectobacterium carotovorum and two members of the genus Vibrio, yielded a metabolic map of pectin and pectin-derivative degradation in these organisms [PMID 15528647].
